Organism: Staphylococcus epidermidis (strain ATCC 35984 / DSM 28319 / BCRC 17069 / CCUG 31568 / BM 3577 / RP62A)

Sub-pathway: L-cysteine from L-serine
Step 1 of 2: Serine acetyltransferase, gene cysE (SERP0169), UniProt Q5HRM4, EC 2.3.1.30
  L-serine + acetyl-CoA = O-acetyl-L-serine + CoA [RHEA:24560]
  Location: Cytoplasm
Step 2 of 2: Cysteine synthase, gene cysK (SERP0152), UniProt Q5HRP1, EC 2.5.1.47
  O-acetyl-L-serine + hydrogen sulfide = L-cysteine + acetate [RHEA:14829]
  Cofactors: pyridoxal 5'-phosphate

Pathway: L-cysteine biosynthesis (amino-acid biosynthesis) in Staphylococcus epidermidis (strain ATCC 35984 / DSM 28319 / BCRC 17069 / CCUG 31568 / BM 3577 / RP62A).
